Reaction: Acetyl-CoA + 1-Organyl-2-lyso-sn-glycero-3-phosphocholine <-> Coenzyme A + 1-Alkyl-2-acetyl-sn-glycero-3-phosphocholine (SABIO-RK)
Pathways: Ether lipid metabolism; Glycerophospholipid metabolism; Metabolic pathways
KEGG Reaction: R03437